RASEF
Organism: Homo sapiens
Identifier: Q8IZ41
Protein name: Ras and EF-hand domain-containing protein

Regulation collected from pathway and interaction resources:
AR (Androgen receptor) regulates transcription of RASEF [HTRIdb; PMID 20610535]
FOXA1 (Hepatocyte nuclear factor 3-alpha) regulates transcription of RASEF [ARACNe-GTEx, PAZAR, ReMap, DoRothEA confidence B; PMID 21572391]
FOXP3 (Forkhead box protein P3) regulates transcription of RASEF [HTRIdb; PMID 20554955]

Intercellular roles and location: intracellular